Ortholog: exosome complex protein LRP1
KEGG ortholog K12592
Symbol: C1D, LRP1

## Pathways
  RNA degradation (map03018)

## Functional classification
  KEGG Orthology (KO) > Brite Hierarchies > Protein families: genetic information processing > Messenger RNA biogenesis
  Messenger RNA biogenesis > Eukaryotic type > mRNA degradation factors > 3'-5' decay > Exosome cofactors

## Genes in model organisms
  Homo sapiens (human): C1D
  Mus musculus (house mouse): C1d
  Drosophila melanogaster (fruit fly): Rrp47
  Caenorhabditis elegans (nematode): Y51H7C.7
  Saccharomyces cerevisiae (budding yeast): LRP1
  Arabidopsis thaliana (thale cress): AT5G25080
  Rattus norvegicus (rat): C1d
  Danio rerio (zebrafish): c1d
  Schizosaccharomyces pombe (fission yeast): cti1
  Oryza sativa japonica (Japanese rice): 4345136

## References
  Rothbarth K et al. Induction of apoptosis by overexpression of the DNA-binding and DNA-PK-activating protein C1D. J Cell Sci 112 ( Pt 13):2223-32 (1999) PMID:10362552
  Mitchell P et al. Rrp47p is an exosome-associated protein required for the 3' processing of stable RNAs. Mol Cell Biol 23:6982-92 (2003) PMID:12972615
